Pathway: L-asparagine biosynthesis
Organism: Streptococcus equi subsp. equi (strain 4047)

Class: Amino-acid biosynthesis

Sub-pathway: L-asparagine from L-aspartate (ammonia route)
Step 1 of 1: Aspartate--ammonia ligase, gene asnA (SEQ_0603), UniProt C0MBY9, EC 6.3.1.1
  L-aspartate + NH4(+) + ATP = L-asparagine + AMP + diphosphate + H(+) [RHEA:11372]
  Location: Cytoplasm
  Evidence for the pathway: by sequence model
